A biochemical reaction

[Equation]
Acetyl-CoA + Serotonin <=> CoA + N-Acetylserotonin

[Compounds]
  CoA (C00010, C21H36N7O16P3S)
  Acetyl-CoA (C00024, C23H38N7O17P3S)
  Serotonin (C00780, C10H12N2O)
  N-Acetylserotonin (C00978, C12H14N2O2)

[Substrate-product pairs]
  CoA / Acetyl-CoA (RC00004)
  Serotonin / N-Acetylserotonin (RC00096)

[Pathways]
  Tryptophan metabolism (map00380)
  Metabolic pathways (map01100)
  Biosynthesis of secondary metabolites (map01110)

[Modules]
  Melatonin biosynthesis, animals, tryptophan => serotonin => melatonin (M00037)
  Melatonin biosynthesis, plants, tryptophan => serotonin => melatonin (M00936)

Name of this reaction: acetyl-CoA:aralkylamine N-acetyltransferase
KEGG reaction R02911

[Enzymes]
  aralkylamine N-acetyltransferase (EC 2.3.1.87)

[Orthologs]
  arylalkylamine N-acetyltransferase (AANAT, K00669): human AANAT
  aralkylamine N-acetyltransferase (SNAT, K22450): Arabidopsis AT1G26220, NSI

[Cross-references]
  RHEA: 25220
